IL5RA: pathway-derived functional interactions
Reactome functional interaction network. Organism: Homo sapiens.

- IL5RA acts on [activation, same complex, shared input] PIK3CA, PIK3R1, STAT5A, STAT5B.
- IL5RA acts on [catalysis, same complex, shared input] PIK3CB, SHC1, SOS1.
- IL5RA acts on [catalysis] HRAS, IRS1, IRS2, KRAS, NRAS, SLA2, SOS2.
- IL5RA acts on and is acted on by [catalysis, same complex, shared input] CSF2RB, IL5, JAK2.
- IL5RA acts on and is acted on by [catalysis, shared input] CSF2, CSF2RA, IL3, IL3RA.
- IL5RA is acted on by [catalysis] PRKACA.
- IL5RA is acted on by [expression control] CREB1, CREM.
- IL5RA is functionally linked, without direction, to [same complex, shared input] CXCL8, CXCR2, GAB2, GRB2, IL12RB1, IL12RB2, IL15, IL21, IL2RB, IL6ST, INPP5D, INPPL1, LYN, PIK3CD, PTPN11, PTPN6, YWHAZ.
- IL5RA is functionally linked, without direction, to [same complex] SDCBP.